iRhto1108C (BioModels MODEL2408140001): Ascorbate and aldarate metabolism
Organism: an unnamed organism
3 reactions and 3 genes.
The model assigns no subsystems; reactions are grouped by the KEGG pathway of their KEGG reaction, so a group may be only a fragment of its pathway.

reaction | equation | compartment | EC | gene rule | PMID
Monodehydroascorbate reductase (NADH) | 2 monodehydroascorbate + NADH => 2 ascorbate + H+ + NAD | cytoplasm | 1.6.5.4 | rt1779 | -
UDP-D-glucose 6-dehydrogenase | H2O + 2 NAD + UDP-D-glucose => 3 H+ + 2 NADH + UDP-D-glucuronate | cytoplasm | 1.1.1.22 | rt3408 | -
L-ascorbate oxidase | 2 L-ascorbate + oxygen => 2 dehydroascorbate + 2 H2O | cytoplasm | 1.10.3.3 | rt5489 | -

Genes: rt1779, rt3408, rt5489